type IV secretion system protein PtlD
KEGG ortholog K12084
Symbol: ptlD

[Functional classification]
- KEGG Orthology (KO) > Brite Hierarchies > Protein families: signaling and cellular processes > Secretion system
- Secretion system > Type IV secretion system > Pertussis toxin exporter

[Cross-references]
- COG: COG3704
- TC: 3.A.7.3.1

[References]
- Verma A and Burns DL. Requirements for assembly of PtlH with the pertussis toxin transporter apparatus of Bordetella pertussis. Infect Immun 75:2297-306 (2007) doi:10.1128/IAI.00008-07
- Burns DL et al. Analysis of subassemblies of pertussis toxin subunits in vivo and their interaction with the ptl transport apparatus. Infect Immun 72:5365-72 (2004) doi:10.1128/IAI.72.9.5365-5372.2004
